Catechin
KEGG compound C17590
Also called: (+/-)-Catechin

Properties
Formula: C15H14O6
Exact mass: 290.0790
Mol weight: 290.27

Classification
Lipids > PK  Polyketides > PK12 Flavonoids > PK1202 Flavans, Flavanols and Leucoanthocyanidins

Cross-references
PubChem: 96023935
ChEBI: 23053
J-GLOBAL: J21.708E J9.391B
